MNXR168252: reaction in the MetaNetX namespace

Reaction: 2 oxidized [nitric oxide reductase rubredoxin domain] + NADH = 2 reduced [nitric oxide reductase rubredoxin domain] + NAD(+)
Not balanced or not checked.

The same reaction in each source database:
- Rhea 42960: 2 reduced [nitric oxide reductase rubredoxin domain] + NAD(+) + H(+) = 2 oxidized [nitric oxide reductase rubredoxin domain] + NADH
